Reaction: PMF [side 1] + Arginyl-Phenylalanine-Arginine [side 1] = PMF [side 2] + Arginyl-Phenylalanine-Arginine [side 2]
Mass and charge balanced. Transport between compartments.
Compounds:
- PMF (MNXM01; mnx:PMF), H, charge 1, SMILES [H+]
- Arginyl-Phenylalanine-Arginine (MNXM744631; biggM:argphearg), C21H37N9O4, charge 2, SMILES NC(=[NH2+])NCCC[C@@H](N)C(=O)N[C@@H](CC1=CC=CC=C1)C(=O)N[C@H](CCCNC(N)=[NH2+])C(=O)O

The same reaction in each source database:
- BiGG: H+ [cytosol] + Arginyl-Phenylalanine-Arginine [cytosol] = H+ [extracellular] + Arginyl-Phenylalanine-Arginine [extracellular]

Names: Transport of ArgPheArg, Extracellular

Source identifiers: BiGG ARGPHEARGt
MetaNetX MNXR154738
